Text mining of the figure suggests these Homo sapiens genes: CD28, PTPRC, ZAP70, LCK, CD3G, CD3E, MAPK12, CD3D, GRB2, ITK, LAT, PLCG1, NCK1, FOS

Caption: Canonical TCR signaling pathway map and the pTyr sites of the KEGG TCR signaling proteins that were identified in this study.
Paper: Ovalbumin antigen-specific activation of human T cell receptor closely resembles soluble antibody stimulation as revealed by BOOST phosphotyrosine proteomics. Xien Yu Chua, et al. J Proteome Res. ;20(6):3330-3344. PMC8626127, F8
Pathway figure: Ovalbumin antigen-specific activation of human T cell receptor closely resembles soluble antibody stimulation as revealed by BOOST phosphotyrosine proteomics
